Purine nucleoside phosphorylase BT_4389 (gene (GENBANK) CONSERVED HYPOTHETICAL PROTEIN, UniProt Q89ZI8, HMDBP13342); also called Adenosine deaminase BT_4389, S-methyl-5'-thioadenosine phosphorylase BT_4389

Organism: Bacteroides thetaiotaomicron VPI-5482
EC: 3.5.-.-, 1.10.3.-
Specific function: Purine nucleoside enzyme that catalyzes the phosphorolysis of adenosine and inosine nucleosides, yielding D-ribose 1-phosphate and the respective free bases, adenine and hypoxanthine. Also catalyzes the phosphorolysis of S-methyl-5'-thioadenosine into adenine and S-methyl-5-thio-alpha-D-ribose 1-phosphate. Also has adenosine deaminase activity.
Domains: Cu-oxidase_4 (PF02578)

Associated metabolites:
D-Ribose 1-phosphate

Gene Ontology:
Molecular function: copper ion binding; adenosine deaminase activity; S-methyl-5-thioadenosine phosphorylase activity; oxidoreductase activity, acting on diphenols and related substances as donors, oxygen as acceptor; protein homodimerization activity

References:
PMID 12663928, PMID 16740638